KLF12 (KLF transcription factor 12)
Homo sapiens, CollecTRI

Content: signed transcription factor to target gene interactions collected from curated and text-mined resources

Activated targets (1):
- SLC14A2 (solute carrier family 14 member 2): ExTRI, GEREDB; PMID 16615998

Repressed targets (4):
- PRL (prolactin): ExTRI, TRRUST; PMID 23458459
- TBXT (T-box transcription factor T): GEREDB; PMID 19048294
- TFAP2A (transcription factor AP-2 alpha): ExTRI, TRRUST; PMID 10704285, 11373277, 9858544
- WNT11 (Wnt family member 11): GEREDB; PMID 19048294

Targets with no sign in the literature, counted as activated by default (6):
- SLC47A1 (solute carrier family 47 member 1): ExTRI, GEREDB; PMID 19745787
- SCNN1A (sodium channel epithelial 1 subunit alpha): ExTRI; PMID 16615998
- ABCC3 (ATP binding cassette subfamily C member 3): ExTRI; PMID 16615998
- IGFBP1 (insulin like growth factor binding protein 1): ExTRI; PMID 23458459
- TNFRSF11A (TNF receptor superfamily member 11a): ExTRI; PMID 11373277
- ACHE (acetylcholinesterase (Yt blood group)): ExTRI; PMID 11373277
